Organism: Escherichia coli K-12
Assembly: Heterooctamer

Components:
- entE (Enterobactin synthase component E, UniProt P10378), 4 copies
- entA (2,3-dihydro-2,3-dihydroxybenzoate dehydrogenase, UniProt P15047), 4 copies

EC: 2.7.7.58
Rhea reactions: RHEA:20229
Evidence: physical interaction evidence used in manual assertion (ECO:0000353); intact:EBI-25570157
References: PMID 21166461

Complex: entAE 2,3-dihydroxybenzoate-AMP ligase complex
Complex Portal accession: CPX-5747

Required for a step in the synthesis of enterobactin (CHEBI:28855), a catecholate-type siderophore. Complex formation optimises the activation of the carboxylate group of 2,3-dihydroxy-benzoate (CHEBI:36654) by entE, via a reversible ATP-dependent pyrophosphate exchange reactions to yield the acyladenylate intermediate 2,3-dihydroxybenzoyl-AMP.

Gene Ontology: (2,3-dihydroxybenzoyl)adenylate synthase activity (GO:0008668); ATP binding (GO:0005524); enterobactin biosynthetic process (GO:0009239)